Curated chemical-gene interactions, Comparative Toxicogenomics Database
Organism: Homo sapiens

The compound results in increased expression of protein:
- CD36, CDH1, CDKN1A (PMID 14977855)
- GDF15, KLF4 (PMID 22750490)

The compound results in decreased expression of protein:
- CCNE1, KLK3 (PMID 14977855)
- CCND1 (PMID 22750490)

The compound results in increased expression of mRNA:
- GDF15 (PMID 22750490)
- PPARG (PMID 21354099)

The compound results in decreased expression of mRNA:
- CCND1 (PMID 22750490)

Interactions in context:
- 2-chloro-5-nitrobenzanilide inhibits the reaction [the compound results in decreased expression of CCND1 mRNA] (PMID 22750490)
- KLF4 mRNA affects the reaction [the compound results in increased expression of GDF15 protein] (PMID 22750490)
- KLF4 mRNA affects the susceptibility to the compound (PMID 22750490)

Compound: netoglitazone (MeSH C115174)
